Organism: Escherichia coli (strain K12)

Sub-pathway: D-xylulose 5-phosphate from L-arabinose (bacterial route)
Step 1 of 3: L-arabinose isomerase, gene araA (b0062), UniProt P08202, EC 5.3.1.4
  beta-L-arabinopyranose = L-ribulose [RHEA:14821]
  Cofactors: Mn(2+)
  Function: Catalyzes the conversion of L-arabinose to L-ribulose.
Step 2 of 3: Ribulokinase, gene araB (b0063), UniProt P08204, EC 2.7.1.16
  D-ribulose + ATP = D-ribulose 5-phosphate + ADP + H(+) [RHEA:17601]
  L-ribulose + ATP = L-ribulose 5-phosphate + ADP + H(+) [RHEA:22072]
Step 3 of 3: L-ribulose-5-phosphate 4-epimerase AraD, gene araD (b0061), UniProt P08203, EC 5.1.3.4
  L-ribulose 5-phosphate = D-xylulose 5-phosphate [RHEA:22368] PMID:10769138, PMID:10769139, PMID:11732896, PMID:4879898, PMID:9548961
  Cofactors: Zn(2+)
  Regulation: Inhibited by glycolohydroxamate at concentration above 0.1 mM.
  Evidence for the pathway: curator inference (PMID:13890280)

Pathway: L-arabinose degradation via L-ribulose (carbohydrate degradation) in Escherichia coli (strain K12).
